Organism: Homo sapiens
Source: HGNC, mainclass

Members (6):
SRP14, SRP19, SRP54, SRP68, SRP72, SRP9

Category: Signal recognition particle